Caption: Schematic diagram of the implicated signaling pathway relating to the anti-inflammatory effects of miR-499a by inhibits PTEN expression through targeting its 3ʹ-UTR on ischemic stroke (IS). The upregulated miR-499a induces production of pro-inflammatory cytokines including IL-6 and TNF-α.
Paper: MiR-499a prevents astrocytes mediated inflammation in ischemic stroke by targeting PTEN. Xiaoxiang Guan, et al. Noncoding RNA Res. 2021 Sep;6(3):146-152. PMC8488463, F5
Pathway figure: MiR-499a prevents astrocytes mediated inflammation in ischemic stroke by targeting PTEN
